L-Serine in intestinal microbiota dysbiosis and bacterial virulence
L-serine at the crossroads of microbiota, intestinal health, and disorders. Amandine Devaux, et al. Commun Biol. 2026;9(NA). PMC13168631, F3

L-serine from diet, bacteria, the proline-threonine-serine motifs of the mucin backbone and host cells can be utilized by bacteria via serine deaminases (A). This provides several advantages, including enhanced bacterial growth (B), bacterial fitness and virulence (C) and intestinal colonization (D). Virulence can also be acquired through the synthesis of L-serine from glycine via the glyA gene (C). Certain bacteria have developed a serine chemoreceptor (TsR) that degrade mucus and direct bacteria toward enterohaemorrhagic lesions (E). However, some studies have reported that L-serine supplementation can inhibit bacterial growth and colonization (B, D). Additionally, specific L-serine-sensitive-bacteria can suppress the SSP in macrophages, via the type III secretion system effector protein, SopE2, thereby promoting their own growth (Panel F). Brucella abortus exhibits enhanced growth within macrophages depleted of the L-serine biosynthesis pathway (ΔSSP) (Panel F). Abbreviations: AA Amino acids, AIEC Adhesion-invasive Escherichia coli, CoPEC Colibactin-producing Escherichia coli, EHEC Entero-hemorrhagic Escherichia coli, SopE2 Type III secretion system effector protein, SSP L-serine synthesis pathway
